tetrabromobisphenol A (part 1 of 2)
Homo sapiens, Comparative Toxicogenomics Database, MeSH C020806

Tetrabromobisphenol A results in decreased expression of protein:
- AAK1, ACAP2, ACO1, ACSL4, ACSS1, ACTBL2, ADAP2, ADAR, ADH5, ADRM1, ADSL, ADSS1, ADSS2, AFDN, AGO3, AHCYL1, AHCYL2, AKAP13, AKR7A2, ALMS1, ANK1, AP1G2, APAF1, APMAP, APPL1, ARAP1, ARCN1, ARF5, ARFIP1, ARHGAP4, ARHGAP5, ARHGEF1, ARHGEF6, ARHGEF7, ARID1A, ARID1B, ARL1, ARL8A, ASAP1, ASH2L, ATG3, ATP1A1, ATP2B1, ATP5F1A, ATP6V1E1, BCAP31, BCAT2, BCOR, BHMT, BLVRA, BOP1, BRAT1, BRCC3, BROX, BTAF1, BTK, BZW1, C1QC, C1QTNF3, C6orf47, CAP2, CAPN2, CAPN7, CAPZA2, CARMIL1, CARNS1, CASP1, CATSPERG, CAVIN2, CCDC33, CDC37, CDC42BPB, CDK2, CDK5RAP3, CDK9, CDYL, CHAT, CHD3, CLASP1, CLIC2, CLTA, CMPK1, CMTR1, CNGB1, CNOT1, CNOT11, COASY, COBLL1, COG2, COG7, COL18A1, COL2A1, COL7A1, COMMD4, COMMD9, COMT, COPE, COPG2, COPZ1, CORO1A, CORO1B, CORO7, CPN2, CPSF3, CPSF6, CRIP2, CRYAB, CRYZ, CSNK2A1, CSNK2A2, CSRP1, CSRP2, CTDSPL2, CTNNBL1, CTNND1, CTSG, CTSL, CUL3, CUX1, CYB5R1, CYP11A1, DAB2, DBNL, DCHS1, DCPS, DCTN2, DCXR, DDB2, DDRGK1, DDT, DDX17, DDX23, DDX5, DDX60, DENND4B, DES, DHPS, DHX36, DHX38, DHX8, DIP2B, DNAH17, DNAJC10, DNAJC13, DOCK1, DOCK2, DOCK5, DOCK8, DOP1B, DPP9 (PMID 31675489)
- DRG1, DST, DYNC1LI2, DYNC2H1, DYNLL1, EEFSEC, EFL1, EFTUD2, EHBP1L1, EIF1AX, EIF2AK2, EIF2B1, EIF2B4, EIF2B5, EIF2S2, EIF3H, EIF4B, EIF4G2, EIPR1, ELMO1, EMG1, EML2, ENDOD1, EPB41L1, EPHX2, EPN1, EPS15, EPS15L1, EPS8L1, ERBIN, ERICH3, ESAM, ESRRA, ESYT2, ETFB, EXOC1, EXOC3, EXOC4, EXOC5, EXOC6B, EXOC8, FAM91A1, FARSA, FAT4, FBN3, FBXL18, FBXO7, FEN1, FGD3, FGD4, FHL1, FIS1, FLAD1, FLII, FLOT1, FMNL2, FMR1, FN3K, FNIP2, FUS, FXR1, FXR2, GART, GFUS, GGA1, GGH, GH2, GIPC1, GIT1, GMPR2, GNAI1, GNL1, GOLGA4, GORASP2, GPC3, GSTM1, GSTM3, GTF2H1, GTF2H3, GTF3C4, GUCY1A2, GYG1, H2AC1, H2AC21, HACE1, HAT1, HBG1, HBG2, HBM, HBZ, HDLBP, HEATR5A, HEATR5B, HERC4, HINT3, HIP1R, HMGA1, HMOX1, HNRNPA3, HNRNPH2, HPGDS, HPX, HSD17B1, HSD17B10, HSPA12B, HSPH1, HTATIP2, IDE, IDO1, IFIT1, IGF2BP2, IGHA2, IGHV3-15, IGHV5-51, IGKV1-6, IGLC3, INPPL1, INTS9, IPO11, IPO13, IPO8, IST1, ITIH3, ITPA, IWS1, KCMF1, KCTD21, KDM1A, KIAA1614, KLC4, KPNA1, KPNA3, KPNA6, LAGE3, LAMTOR1, LAMTOR2, LANCL2, LARP4B, LASP1, LDAH, LGALS3, LGMN, LIMA1, LIMS1, LMNB2, LONP1, LRRC40, LRRC41, LSM2, MAD1L1 (PMID 31675489)
- MAGEA10, MAN1A1, MAP2K1, MAP2K2, MAP2K4, MAP3K4, MAP4, MAPK1, MAPK3, MAPRE2, MARCHF6, MARK2, MAT1A, MAT2A, MAT2B, MBTPS1, MCM2, MCM3, MCM6, MED12L, MGLL, MON2, MPRIP, MPST, MRI1, MROH1, MTA1, MTHFD1, MTMR10, MTOR, MVB12B, MYCBP2, MYEF2, MYH11, MYH2, MYL12B, MYL9, MYO1E, NAA15, NAGA, NANS, NAP1L1, NASP, NAT10, NBEAL2, NCKAP1L, NDRG1, NEK9, NELFCD, NELFE, NF1, NHERF1, NMNAT1, NONO, NOS3, NT5E, NUBP2, NUDT21, NXN, OAS3, OGT, OPHN1, OSBP, OSBPL11, OSBPL1A, OSBPL2, OSBPL8, PALD1, PANK4, PAPSS2, PARP1, PARP14, PBDC1, PCMT1, PCNA, PCYOX1, PCYOX1L, PDE12, PDLIM5, PDXK, PFAS, PFN2, PGM3, PGRMC2, PHGDH, PHIP, PHPT1, PHYHIPL, PI4KA, PIK3CB, PIK3R1, PIK3R2, PIK3R4, PIP4K2A, PLCG1, PLCG2, PLS1, PNKP, POLR1C, POLR2A, POLR2E, POLR3C, POR, POTEC, PPFIA1, PPP1CA, PPP1R12A, PPP1R7, PPP2CA, PPP2R1B, PPP2R5D, PPP2R5E, PPP4R2, PPP4R3A, PPP6C, PPP6R1, PRCP, PRDX5, PRKAA1, PRKAB1, PRKACB, PRKAG1, PRKDC, PRPF38A, PRPF4, PRPSAP2, PSG1, PSG11, PSMC5, PSMC6, PSMD10, PSMD4, PSMD8, PTBP3, PTER, PTGES2, PTPN23, PTPN6, PUM3, RAB11FIP1, RAB2B, RAB3GAP2, RAC1, RALB, RALGAPB, RANBP6, RANBP9, RBBP7, RBM8A, RCC2 (PMID 31675489)
- RCN1, RCN2, RCOR1, RDH14, RECQL, RGN, RHEB, RHOC, RHOG, RNASE1, RNF20, RNMT, ROCK1, RP1, RP1L1, RPL10, RPL10A, RPL13, RPL14, RPL18, RPL21, RPL23, RPL24, RPL31, RPL4, RPL7, RPL7A, RPN2, RPS10, RPS11, RPS13, RPS15, RPS15A, RPS16, RPS20, RPS26, RPS4X, RPS6, RPS9, RPTOR, RRM1, RTL9, RTN3, RTRAF, S100A10, S100A11, SAMD9L, SAP18, SART3, SCCPDH, SCIN, SCRIB, SCRN2, SCYL1, SEC24B, SEPTIN10, SEPTIN3, SF3B4, SFPQ, SFTPD, SGTA, SH3GL1, SIPA1L2, SIRT2, SKP1, SLC26A2, SMCHD1, SNRNP40, SNRPB2, SNX17, SNX18, SORBS1, SPAG5, SPP2, SPR, SPTA1, SPTBN2, SRC, SRRT, SRSF11, SRSF3, SSH3, SSRP1, ST13P5, STAT5B, STAT6, STBD1, STRAP, STRN3, STX7, STXBP3, SULT1A1, SULT1A4, SULT2B1, SUMF2, SUPT16H, SUPT5H, SURF4, SYMPK, SYNE2, SYNJ1, SYNPO, SZT2, TACC2, TAGLN3, TALDO1, TARDBP, TBCD, TES, TGFB1, TGFB1I1, THBS4, THOC2, TIPRL, TMEM33, CNOT12, TNPO2, TNS1, TOLLIP, TRA2A, TRA2B, TRAPPC10, TRIM16, TRIM56, TRIP12, TRMT1L, TRMT61A, TSN, TTLL12, TUBA3E, TUBA8, TUBG1, TWF1, UBAC1, UBE2O, UBE3C, UBE4B, UBR5, UFSP2, UGGT2, UNC45A, UPF1, UPF2, UROD, USP14, USP34, USP7, VAPA, VASP, VCPIP1 (PMID 31675489)
- VPS11, VPS16, VPS18, VPS33B, VPS36, VPS4A, VPS4B, VPS51, VPS52, VRK1, VWA8, WAPL, WASL, WDFY1, WDR11, WDR43, WDR5, WDR82, WIPI1, XIRP2, XPC, XPO5, XRCC1, XYLT1, YWHAG, YWHAH, ZC3H4, ZC3HAV1L, ZFR, ZNF185, ZNF281 (PMID 31675489)
- CD2, ITGAL, ITGB2, NCAM1 (PMID 21623697)
- CACYBP, P4HB, RPSA (PMID 30098271)
- BCL2 (PMID 30951941)
- BDNF (PMID 30055667)
- CXCL8 (PMID 26718265)
- THY1 (PMID 28329833)

Tetrabromobisphenol A results in increased expression of protein:
- ACP1, ADPRH, AFP, ANAPC4, AP3M1, APEH, AQR, ARFGEF1, ARFGEF2, ARPC5L, ATP2B4, BAG3, BAZ1B, BCAM, BIRC6, C4BPA, C8A, CAD, CANX, CASP4, CD109, CDC5L, CFH, COG1, COG6, COL10A1, COL15A1, COL5A1, COMMD1, COMP, CPB2, CPT2, CRYBG2, CTNNA2, CUL4A, CUL4B, DDX18, DDX21, DDX3Y, DEK, DGKA, DIAPH2, DKC1, DLG1, DSG2, ECH1, EDEM3, EEF1E1, EFHD1, ELAVL1, ELOC, EML3, ENPP1, ERVFRD-1, EXOC2, F13B, FBL, FBN1, FBN2, FCGBP, FCN1, FCN2, FCN3, FGL1, FHOD1, FKBP2, FLOT2, FLT1, FMOD, G6PD, GDF15, GET4, GIMAP4, GLRX3, GNA13, GNB1, GOLT1B, GPLD1, GRWD1, GSK3A, GSPT2, GTF2H4, GXYLT1, H1-2, HADH, HDAC6, HDGFL2, HNRNPA0, HNRNPDL, HPGD, HSPA13, IFI16, IGF2R, IGFALS, IGHA1, IGHG3, IGKV1D-33, IGKV1D-39, IGKV3D-15, IL33R, IMPDH2, IRS2, ITGA6, ITGB4, KANK2, KHSRP, KNG1, LAMA4, LAMA5, LAMC3, LBP, LPL, LRP2, LTF, LUM, LYPLAL1, MAGED2, MAGOH, MBL2, MCAM, MCM4, MDC1, MMP1, MMP19, MMP2, MMRN1, MRC1, MRE11, MYO1B, MYO1C, NACA, NAE1, NAIP, NCF2, NELFB, NHLRC2, NIPBL, NIT1, NME2, NPL, NRP1, NT5C, NUDT16, NUP98, OBSCN, OGDH, OXSR1, P4HA1, PGM2, PIP4K2C (PMID 31675489)
- PLEKHF1, PLIN3, PLOD3, PLTP, PPL, PPP4C, PRG2, PRKCSH, PSAP, PSME3, PTX3, PUF60, PYGM, QNG1, QSOX1, RAB10, RAB18, RAB6B, RABGAP1, RAI14, RAP1A, RBM47, RDX, RFTN1, RIGI, RMDN3, RNF40, RPL11, RPS12, RPS14, SCARB2, SEC24A, SET, SF3A2, SH3GLB1, SH3GLB2, SHPK, SLC22A11, SLC44A1, SLC44A2, SMARCA5, SMARCD2, SNRNP70, SNRPD3, SNX8, SRPRA, SRSF7, STAG1, STAG2, STC1, STK26, TAGLN, TBC1D9B, TCAF2, TENM3, TEX13C, TIGAR, TJP2, TLN2, TNXB, TOP1, TPR, TUBB3, TWF2, TXNDC5, UAP1, UBA5, USP47, VPS13C, VPS53, VWF, WDR81, WDR91, XPO4, XRN2, ZC3HC1 (PMID 31675489)
- ALB, EIF5A, HSP90AA1, HSPD1, PGK1, PRDX1, PSMB2, TPM4, TUBB2A (PMID 30098271)
- BAX, CASP3, CYCS, HMOX1, NQO1 (PMID 30951941)
- EGF, ICAM1, IL6 (PMID 26718265)
- PGR, TFF1 (PMID 11693576)
- CYP19A1 (PMID 25223798)
- IL10 (PMID 30055667)

Tetrabromobisphenol A results in increased expression of mRNA:
- ASNS, ATP6V0D2, CALCA, CCR7, CH25H, CSTA, DDIT3, DLL4, DLX2, DUSP6, FGF21, G0S2, GAPLINC, GBX2, HMX2, HOXD1, INHBE, INSM2, ISL2, ISLR2, LAMP3, LINC01168, LMO3, LPAR6, MEF2B, MUC22, NUPR1, PANDAR, PITX2, RPL23AP15, SGCG, SHISA2, SNORA80B, STPG3, TAC1, TAC4, TATDN2P3, TLR4, TSSK2, ULBP1, ZFHX3 (PMID 33476716)
- ABHD14A-ACY1, AHR, C1QTNF1, CABP7, CBLN1, CHRNA3, CHRNB4, CNTN2, CYP1A1, DIO3, DLX5, FZD8, GPR50, GPX2, IGFBP3, LRRC4C, MPPED1, NES, PTCD1, RELN, SERF1A, SEZ6L, SLIT1, SOX1, SOX3, SST, TESC, TFAP2A, VAX1, ZIC1, ZIC3 (PMID 31326446)
- CXCL8, CXCR4, HMOX1, IL10, IL6, IRAK1, LBP, LTF, PTGS2, TLR2, TNF, TREM1 (PMID 25461914)
- BAX, CASP3, CASP9, CAT, GCLC, NQO1 (PMID 30951941)
- CACNA1C, GUCY1A1, KCNAB1, KCNMA1, PRKG1 (PMID 35321852)
- CD69, CHAC1, HERPUD1, SLC7A11, VLDLR (PMID 25424538)
- MT-ATP8, MT-CO1, RNR2 (PMID 35734227)
- ANGPTL4, PDK4 (PMID 34627044)
- CDC20B, HIF1A-AS3 (PMID 36126549)
- APLN (PMID 28111160)
- CYP21A2 (PMID 18313098)
- MMP9 (PMID 30766661)
- PPARG (PMID 32473317)

Tetrabromobisphenol A results in decreased expression of mRNA:
- AHNAK, ALPG, ATN1, CDR1, CDYLP1, CELF3, COL1A1, CRB2, CRX, CYP26A1, DAZL, DMTN, FAM20A, GARIN1B, HNRNPA3P6, HTR1D, IGFBP5, KDM6B, LINC02473, MIR663AHG, NIP7P2, NPTX1, OLIG3, PRR12, RNASE1, RPS20P22, SCNN1G, SETD1B, SOX21, SSTR3 (PMID 33476716)
- BARHL1, BGLAP, BORCS8-MEF2B, CORIN, GDF7, HES3, LMX1A, RFX4, RSPO2, TGIF2-RAB5IF, TRIM39-RPP21, TSGA10IP, WLS, WNT2B (PMID 31326446)
- EPHA2, HSPA6, HSPA7, IL19, OAS1, RCVRN, RN7SK (PMID 36126549)
- IL1R2, IL1RN, IL37, PGLYRP1, PROC, TLR1 (PMID 25461914)
- BCL2, GSR (PMID 30951941)
- CMTM7 (PMID 33969458)
- RARRES2 (PMID 29653259)
- THY1 (PMID 28329833)

Tetrabromobisphenol A results in decreased activity of protein:
- SLC10A1, SLC22A1, SLC22A8, SLC47A1, SLCO1B1, SLCO1B3 (PMID 27989701)
- ABCB1, ABCC1, ABCC4, ABCG2 (PMID 24014645)
- HSD11B1 (PMID 38189224)
- SLC22A11 (PMID 38761188)
- SULT1E1 (PMID 23959441)

Tetrabromobisphenol A results in increased activity of protein:
- CASP3, CASP7 (PMID 22485137)
- NR1I2 (PMID 25680588)
- NR1I3 (PMID 28927721)
- PPARG (PMID 24591153)

Tetrabromobisphenol A results in increased phosphorylation of protein:
- MAPK1, MAPK3 (PMID 15456914)
- MAPK8, MAPK9 (PMID 30766661)
- EGFR (PMID 26718265)

Tetrabromobisphenol A binds to protein:
- THRA, THRB (PMID 26718265)
- ESR1 (PMID 11693576)
- PPARG (PMID 25314719)
- TTR (PMID 10869457)

Tetrabromobisphenol A analog binds to protein:
- THRA, THRB, TTR (PMID 33095664)

Tetrabromobisphenol A results in increased secretion of protein:
- CXCL8, IL6 (PMID 25461914)

Tetrabromobisphenol A results in decreased secretion of protein:
- IFNG (PMID 26302867)
- TGFB1 (PMID 25461914)

Tetrabromobisphenol A results in decreased phosphorylation of protein:
- MAPK1, MAPK3 (PMID 17254629)

Tetrabromobisphenol A results in increased expression of:
- MIR103A1, MIR107 (PMID 28329833)

Tetrabromobisphenol A results in increased secretion of protein modified form:
- APP (PMID 22485137)

Tetrabromobisphenol A results in increased expression of protein modified form:
- CASP3 (PMID 30098271)

Tetrabromobisphenol A analog results in decreased activity of protein:
- CYP19A1 (PMID 16177243)

Tetrabromobisphenol A affects the expression of protein:
- GAPDH (PMID 30098271)

Tetrabromobisphenol A affects the secretion of protein:
- IL1B (PMID 27297965)

Tetrabromobisphenol A affects the localization of protein:
- NPM1 (PMID 27998958)

Tetrabromobisphenol A affects the activity of protein:
- THRA (PMID 22277881)

Interactions in context:
- tetrabromobisphenol A results in increased expression of and results in increased secretion of APLN protein (PMID 28111160)
- tetrabromobisphenol A binds to and results in decreased activity of AR protein (PMID 23398518)
- tetrabromobisphenol A inhibits the reaction [[6-fluorotestosterone co-treated with Norgestrel] binds to and results in increased activity of AR protein] (PMID 33049310)
- tetrabromobisphenol A inhibits the reaction [Dihydrotestosterone binds to and results in increased activity of AR protein] (PMID 20943248)
- tetrabromobisphenol A inhibits the reaction [Metribolone results in increased activity of AR protein] (PMID 18324785)
- tetrabromobisphenol A inhibits the reaction [Testosterone results in increased activity of AR protein] (PMID 25576683)
- Antigens, Bacterial promotes the reaction [tetrabromobisphenol A results in decreased expression of BDNF protein] (PMID 30055667)
- Acetylcysteine inhibits the reaction [tetrabromobisphenol A results in increased expression of CAT mRNA] (PMID 30951941)
- tetrabromobisphenol A inhibits the reaction [Acetylcholine results in increased activity of [CHRNA4 protein binds to CHRNB2 protein]] (PMID 22547355)
- tetrabromobisphenol A inhibits the reaction [Acetylcholine results in increased activity of [CHRNA4 protein co-treated with CHRNB2 protein]] (PMID 22750351)
- [PPARG protein results in increased susceptibility to tetrabromobisphenol A] which results in decreased expression of DHRS2 mRNA (PMID 35734227)
- tetrabromobisphenol A binds to and results in increased activity of ESR1 protein (PMID 23398518)
- tetrabromobisphenol A inhibits the reaction [Coumestrol binds to ESR1 protein modified form] (PMID 29152682)
- [tetrabromobisphenol A co-treated with tetrachlorodian] results in increased expression of FASN protein (PMID 35734227)
- [PPARG protein results in increased susceptibility to tetrabromobisphenol A] which results in decreased expression of FGA mRNA (PMID 35734227)
- gabazine affects the reaction [tetrabromobisphenol A promotes the reaction [gamma-Aminobutyric Acid results in increased activity of [GABRA1 protein binds to GABRB2 protein binds to GABRG2 protein]]] (PMID 22547355)
- tetrabromobisphenol A binds to and results in increased activity of [GABRA1 protein binds to GABRB2 protein binds to GABRG2 protein] (PMID 22547355)
- tetrabromobisphenol A promotes the reaction [gamma-Aminobutyric Acid results in increased activity of [GABRA1 protein binds to GABRB2 protein binds to GABRG2 protein]] (PMID 22547355)
- Acetylcysteine inhibits the reaction [tetrabromobisphenol A results in increased expression of GCLC mRNA] (PMID 30951941)
- [PPARG protein results in increased susceptibility to tetrabromobisphenol A] which results in increased expression of GDF15 mRNA (PMID 35734227)
- [PPARG protein results in increased susceptibility to tetrabromobisphenol A] which results in decreased expression of GH1 mRNA (PMID 35734227)
- Acetylcysteine inhibits the reaction [tetrabromobisphenol A results in decreased expression of GSR mRNA] (PMID 30951941)
- Acetylcysteine inhibits the reaction [tetrabromobisphenol A results in increased expression of HMOX1 mRNA] (PMID 30951941)
- [tetrabromobisphenol A co-treated with Antigens, Bacterial] results in decreased expression of HMOX1 protein (PMID 30055667)
- [PPARG protein results in increased susceptibility to tetrabromobisphenol A] which results in decreased expression of HNRNPA0 mRNA (PMID 35734227)
- Antigens, Bacterial promotes the reaction [tetrabromobisphenol A results in increased expression of IL10 protein] (PMID 30055667)
- tetrabromobisphenol A promotes the reaction [Antigens, Bacterial results in increased expression of IL10 protein] (PMID 30055667)
- tetrabromobisphenol A inhibits the reaction [Antigens, Bacterial results in increased expression of IL1B protein] (PMID 30055667)
- 2-(2-amino-3-methoxyphenyl)-4H-1-benzopyran-4-one inhibits the reaction [tetrabromobisphenol A results in increased expression of IL6 protein] (PMID 26718265)
- RTKI cpd inhibits the reaction [tetrabromobisphenol A results in increased expression of IL6 protein] (PMID 26718265)
- SB 203580 inhibits the reaction [tetrabromobisphenol A results in increased expression of IL6 protein] (PMID 26718265)
- tetrabromobisphenol A inhibits the reaction [IYD protein results in increased metabolism of Monoiodotyrosine] (PMID 33352258)
- Acetylcysteine inhibits the reaction [tetrabromobisphenol A results in increased phosphorylation of MAPK1 protein] (PMID 30766661)
- diphenyleneiodonium inhibits the reaction [tetrabromobisphenol A results in increased phosphorylation of MAPK1 protein] (PMID 30766661)
- U 0126 inhibits the reaction [tetrabromobisphenol A results in increased phosphorylation of MAPK1 protein] (PMID 15456914, 17254629)
- Verapamil inhibits the reaction [tetrabromobisphenol A results in increased phosphorylation of MAPK1 protein] (PMID 15456914)
- Acetylcysteine inhibits the reaction [tetrabromobisphenol A results in increased phosphorylation of MAPK3 protein] (PMID 30766661)
- diphenyleneiodonium inhibits the reaction [tetrabromobisphenol A results in increased phosphorylation of MAPK3 protein] (PMID 30766661)
- U 0126 inhibits the reaction [tetrabromobisphenol A results in increased phosphorylation of MAPK3 protein] (PMID 15456914, 17254629)
- Verapamil inhibits the reaction [tetrabromobisphenol A results in increased phosphorylation of MAPK3 protein] (PMID 15456914)
- Acetylcysteine inhibits the reaction [tetrabromobisphenol A results in increased phosphorylation of MAPK8 protein] (PMID 30766661)
- diphenyleneiodonium inhibits the reaction [tetrabromobisphenol A results in increased phosphorylation of MAPK8 protein] (PMID 30766661)
- Acetylcysteine inhibits the reaction [tetrabromobisphenol A results in increased phosphorylation of MAPK9 protein] (PMID 30766661)
- diphenyleneiodonium inhibits the reaction [tetrabromobisphenol A results in increased phosphorylation of MAPK9 protein] (PMID 30766661)
- [tetrabromobisphenol A results in increased expression of MIR103A1] which results in decreased expression of THY1 mRNA (PMID 28329833)
- [tetrabromobisphenol A results in increased expression of MIR103A1] which results in decreased expression of THY1 protein (PMID 28329833)
- 2-(2-amino-3-methoxyphenyl)-4H-1-benzopyran-4-one inhibits the reaction [tetrabromobisphenol A results in increased expression of MMP9 mRNA] (PMID 30766661)
- 2-(4-morpholinyl)-8-phenyl-4H-1-benzopyran-4-one inhibits the reaction [tetrabromobisphenol A results in increased expression of MMP9 mRNA] (PMID 30766661)
- Acetylcysteine inhibits the reaction [tetrabromobisphenol A results in increased expression of MMP9 mRNA] (PMID 30766661)
- diphenyleneiodonium inhibits the reaction [tetrabromobisphenol A results in increased expression of MMP9 mRNA] (PMID 30766661)
- pyrazolanthrone inhibits the reaction [tetrabromobisphenol A results in increased expression of MMP9 mRNA] (PMID 30766661)
- SB 203580 inhibits the reaction [tetrabromobisphenol A results in increased expression of MMP9 mRNA] (PMID 30766661)
- tetrabromobisphenol A results in increased expression of and results in increased secretion of MMP9 mRNA (PMID 30766661)
- tetrabromobisphenol A results in decreased phosphorylation of and results in decreased activity of NOS3 protein (PMID 38369087)
- Acetylcysteine inhibits the reaction [tetrabromobisphenol A results in increased expression of NQO1 mRNA] (PMID 30951941)
- tetrabromobisphenol A affects the reaction [cholyl-lysylfluorescein binds to NR1H4 protein modified form] (PMID 36709907)
- tetrabromobisphenol A binds to and results in increased activity of NR1I2 protein (PMID 23714657, 33049310)
- tetrabromobisphenol A inhibits the reaction [Dexamethasone results in increased activity of NR3C1 protein] (PMID 25576683)
- tetrabromobisphenol A binds to and results in decreased activity of PGR protein (PMID 23398518)
- tetrabromobisphenol A binds to and results in increased activity of PPARD protein (PMID 34627044)
- PPARG protein results in increased susceptibility to tetrabromobisphenol A (PMID 35734227)
- [PPARG protein results in increased susceptibility to tetrabromobisphenol A] which results in increased expression of PTMA mRNA (PMID 35734227)
- tetrabromobisphenol A binds to and results in increased activity of PPARG protein (PMID 21561829, 21622942, 23398518)
- tetrabromobisphenol A inhibits the reaction [Rosiglitazone results in increased activity of PPARG protein] (PMID 30138673)
- tetrabromobisphenol A metabolite binds to and results in increased activity of PPARG protein (PMID 21622942)
- 2-chloro-5-nitrobenzanilide inhibits the reaction [tetrabromobisphenol A results in decreased expression of and results in decreased secretion of RARRES2 protein] (PMID 29653259)
- Fulvestrant inhibits the reaction [tetrabromobisphenol A results in decreased expression of and results in decreased secretion of RARRES2 protein] (PMID 29653259)
